Caption: Carotenoid biosynthetic pathway in plants and algae. Six enzymes participate in the steps of carotenoid biosynthesis. IPI: isopentenyl diphosphate isomerase; GGPS: geranylgeranyl diphosphate synthase; PSY: phytoene synthase; PDS: phytoene desaturase; ZDS: ζ-carotene desaturase; CRTL-B: lycopene b-cyclase
Paper: Differential gene expression for carotenoid biosynthesis in a green alga Ulva prolifera based on transcriptome analysis. Yuan He, et al. BMC Genomics. 2018;19:916. PMC6293516, F2
Pathway figure: Carotenoid biosynthetic pathway in plants and algae
